SynGO synapse annotation of Igsf11
GO-CAM causal activity model. Organism: Rattus norvegicus.
Rationale: IgSF11 mediates homophilic adhesion in a calcium-independent manner (PMID:15795899). IgSF11 belongs to the CAR subgroup of the CTX family of Ig-like cell-adhesion molecules (Fig. S2a). IgSF11 interacts with PSD-95 and is targeted to excitatory synapses in a PDZ interaction-dependent manner (Fig. 1). "IgSF11 associates with AMPARs, as supported by the co-immunoprecipitation of IgSF11 with AMPARs both in vitro and in vivo (Fig. 2a,b). The apparently weak co-immunoprecipitation between the two proteins may be attributable to the restricted expression of IgSF11 in the DG region, the weak nature of the cis-interaction involving the transmembrane domain of IgSF11, or the restricted subcellular site of the interaction, occurring mainly at synapses but not in biosynthetic pathways. Notably, this interaction appears to promote the synaptic stabilization of AMPARs and AMPAR-mediated synaptic transmission. In support of this hypothesis, we found that IgSF11 knockdown suppressed mEPSCs in cultured neurons and mEPSCs and EPSC_AMPA (but not EPSC_NMDA) in slice culture (Fig. 4), IgSF11 knockdown increased surface mobility and endocytosis of AMPARs (Fig. 5), dominant-negative inhibition of IgSF11 decreased mEPSC amplitude (Fig. 6), and in vivo knockout of IgSF11 by two different methods (gene trap and conventional knockout) decreased mEPSC amplitude, but not frequency (Fig. 8d,e).". Experimental description: Results, Figure 1 legend: "(j) IgSF11 is targeted dendritic spines in a PDZ binding-dependent manner. In cultured rat hippocampal neurons transfected with PSD-95 + IgSF11 WT/ΔC3 (DIV14-17)" antibody: "MBP fusion proteins containing human IgSF11 (aa 262-430) were used for immunization of guinea pigs (2003), and peptides containing mouse IgSF11 (aa 399-427) were used to immunize guinea pigs (2067) and rabbits (2068 and 2070). The specificity of anti-IgSF11 antibodies (2003) was confirmed by immunoblot experiments using Igsf11-/- brain lysates."
Gene products: Igsf11

Annotated activities:
1. activity of Igsf11 [RNAi, cell-based assay, confocal microscopy, over expression analysis, patch-clamp recording: PMID 26595655]
   part of: regulation of postsynaptic membrane neurotransmitter receptor levels (occurs in glutamatergic synapse (part of hippocampal formation)) [PMID 26595655]